Organism: Burkholderia cepacia (Pseudomonas cepacia)

Sub-pathway: catechol from anthranilate
Step 1 of 1: Anthranilate 1,2-dioxygenase system ferredoxin--NAD(+) reductase component, gene andAa, UniProt Q84BZ0, EC 1.18.1.3
  2 reduced [2Fe-2S]-[ferredoxin] + NAD(+) + H(+) = 2 oxidized [2Fe-2S]-[ferredoxin] + NADH [RHEA:16521]
  Cofactors: FAD
  Function: Part of the multicomponent anthranilate dioxygenase, that converts anthranilate to catechol. Probably transfers electrons from ferredoxin (AndAb) to NADH.
  Evidence for the pathway: experimental (PMID:13129960)
Step 1 of 1: Anthranilate 1,2-dioxygenase ferredoxin subunit, gene andAb, UniProt Q84BZ1
  Cofactors: [2Fe-2S] cluster
  Function: Part of the multicomponent anthranilate dioxygenase, that converts anthranilate to catechol. This protein seems to be a 2Fe-2S ferredoxin.
  Evidence for the pathway: experimental (PMID:13129960)
Step 1 of 1: Anthranilate 1,2-dioxygenase large subunit, gene andAc, UniProt Q84BZ3, EC 1.14.12.1
  anthranilate + NADH + O2 + 3 H(+) = catechol + NH4(+) + CO2 + NAD(+) [RHEA:11076] PMID:13129960
  anthranilate + NADPH + O2 + 3 H(+) = catechol + NH4(+) + CO2 + NADP(+) [RHEA:11072] PMID:13129960
  Cofactors: Fe cation, [2Fe-2S] cluster
  Function: Oxygenase component of anthranilate dioxygenase multicomponent enzyme system which catalyzes the incorporation of both atoms of molecular oxygen into anthranilate to form catechol. Can also act on benzoate and salicylate but not on 2-chlorobenzoate or o-toluate.
  Evidence for the pathway: experimental (PMID:13129960)
Step 1 of 1: Anthranilate 1,2-dioxygenase small subunit, gene andAd, UniProt Q84BZ2, EC 1.14.12.1
  anthranilate + NADH + O2 + 3 H(+) = catechol + NH4(+) + CO2 + NAD(+) [RHEA:11076] PMID:13129960
  anthranilate + NADPH + O2 + 3 H(+) = catechol + NH4(+) + CO2 + NADP(+) [RHEA:11072] PMID:13129960
  Evidence for the pathway: experimental (PMID:13129960)

Pathway: anthranilate degradation via hydroxylation (aromatic compound metabolism) in Burkholderia cepacia (Pseudomonas cepacia).
